6-formylindolo(3,2-b)carbazole
Mammalia, Comparative Toxicogenomics Database, MeSH C111855

6-formylindolo(3,2-b)carbazole binds to protein:
- AHR (PMID 19615353)

6-formylindolo(3,2-b)carbazole results in increased expression of mRNA:
- CYP1A1 (PMID 19615353)
